MAPK Inhibition Requires Active RAC1 Signaling to Effectively Improve Iodide Uptake by Thyroid Follicular Cells
MAPK Inhibition Requires Active RAC1 Signaling to Effectively Improve Iodide Uptake by Thyroid Follicular Cells. Márcia Faria, et al. Cancers (Basel). 2021 Nov;13(22):5861. PMC8616057, F7

Working model for the opposite effects of MAPK and RAC1 signaling on NIS expression in thyroid cancer cells. Both NRAS- and BRAF-mutants are negative regulators of NIS expression and function; treatment with MEK1/2 inhibitor has a more meaningful positive impact in NRAS Q61R- than in BRAF V600E-expressing cells; NRAS, but not BRAF, stimulates RAC1 activity, which in turn, has a positive impact on NIS functional expression. The concerted action of MAPK pathway inhibition (which releases the repression of NIS transcription) and an increased RAC1 activity (which potentiates NIS expression and its plasma membrane abundance) could explain the better response to selumetinib treatment of thyroid tumors harboring NRAS-activating mutations over those carrying BRAF mutation (where NIS transcription is only partially rescued).

Text mining of the figure suggests these Homo sapiens genes: BRAF, GRB2, PAX8, RAC1
Text mining of the figure suggests these Mus musculus genes: Braf, Grb2, ras, Pax8, Rac1
